Curated chemical-gene interactions, Comparative Toxicogenomics Database
Organism: Mus musculus

The compound results in decreased activity of protein:
- Cyp1a1, Cyp1a2, Cyp1b1, Cyp2a4, Cyp2c29 (PMID 18420780)

Compound: isoproturon (MeSH C028904)
